interleukin-1 receptor-associated kinase 1
KEGG ortholog K04730
Symbol: IRAK1
EC: 2.7.11.1

Pathways
- MAPK signaling pathway (map04010)
- NF-kappa B signaling pathway (map04064)
- Toll-like receptor signaling pathway (map04620)
- Toll and Imd signaling pathway (map04624)
- Neurotrophin signaling pathway (map04722)
- Alcoholic liver disease (map04936)
- Pathogenic Escherichia coli infection (map05130)
- Salmonella infection (map05132)
- Pertussis (map05133)
- Yersinia infection (map05135)
- Leishmaniasis (map05140)
- Chagas disease (map05142)
- Toxoplasmosis (map05145)
- Tuberculosis (map05152)
- Hepatitis B (map05161)
- Measles (map05162)
- Herpes simplex virus 1 infection (map05168)
- Epstein-Barr virus infection (map05169)
- Human immunodeficiency virus 1 infection (map05170)
- Coronavirus disease - COVID-19 (map05171)
- Lipid and atherosclerosis (map05417)

Functional classification
- KEGG Orthology (KO) > Brite Hierarchies > Protein families: metabolism > Protein kinases
- Enzymes > 2. Transferases > 2.7  Transferring phosphorus-containing groups > 2.7.11  Protein-serine/threonine kinases > 2.7.11.1  non-specific serine/threonine protein kinase
- Protein kinases > Serine/threonine kinases: TKL group > IRAK family

Genes in model organisms
- Homo sapiens (human): IRAK1
- Mus musculus (house mouse): Irak1
- Drosophila melanogaster (fruit fly): pll
- Caenorhabditis elegans (nematode): pik-1
- Rattus norvegicus (rat): Irak1
- Danio rerio (zebrafish): irak1

References
- Jensen LE and Whitehead AS. IRAK1b, a novel alternative splice variant of interleukin-1 receptor-associated kinase (IRAK), mediates interleukin-1 signaling and has prolonged stability. J Biol Chem 276:29037-44 (2001) doi:10.1074/jbc.M103815200
